Organism: Homo sapiens

Components:
- BRPF1 (Peregrin, UniProt P55201)
- ING5 (Inhibitor of growth protein 5, UniProt Q8WYH8)
- KAT6A (Histone acetyltransferase KAT6A, UniProt Q92794)
- MEAF6 (Chromatin modification-related protein MEAF6, UniProt Q9HAF1)

Disease: Chromosomal aberrations involving KAT6A may be a cause of acute myeloid leukemias. Translocation t(8;16)(p11;p13) with CREBBP Translocation t(8;22)(p11;q13) with EP300. KAT6A-CREBBP may induce leukemia by inhibiting RUNX1-mediated transcription. Inversion inv(8)(p11;q13) generates the KAT6A-NCOA2 oncogene, which consists of the N-terminal part of KAT6A and the C-terminal part of NCOA2/TIF2. KAT6A-NCOA2 binds to CREBBP and disrupts its function in transcription activation. (EFO:0000222): Clonal expansion of myeloid blasts in bone marrow, blood, and other tissue. Myeloid leukemias develop from changes in cells that normally produce neutrophils; basophils;eosinophils; and monocytes.; A chromosomal aberration involving KAT6A is a cause of therapy-related myelodysplastic syndrome. Translocation t(2;8)(p23;p11.2) with ASXL2 generates a KAT6A-ASXL2 fusion protein (EFO_1000575): myelodysplastic syndromes (EFO:0000198) arising as a result of the mutagenic effect of chemotherapy agents and/or radiation that are used for the treatment of neoplastic or non-neoplastic disorders. Myelodysplastic syndrome is a clonal hematopoietic disorder characterized by dysplasia and ineffective hematopoiesis in one or more of the hematopoietic cell lines. The dysplasia may be accompanied by an increase in myeloblasts, but the number is less than 20%, which, according to the WHO guidelines, is the requisite threshold for the diagnosis of acute myeloid leukemia. It may occur de novo or as a result of exposure to alkylating agents and/or radiotherapy; Intellectual disability, autosomal dominant 32 (HP:0001249): Previously referred to as mental retardation, a disorder characterized by significantly below average general intellectual functioning associated with impairments in adaptive behavior and manifested during the developmental period. MRD32 patients manifest intellectual disability, dysmorphic facial features, delayed psychomotor development, and lack of speech.
EC: 2.3.1.48
hu.MAP: huMAP3_03602.1, huMAP3_08842.1, huMAP3_02713.1
Evidence: biological system reconstruction evidence based on inference from background scientific knowledge used in manual assertion (ECO:0005547)
References: PMID 16387653, PMID 18794358, PMID 24633655

Complex: MOZ1 histone acetyltransferase complex
Complex Portal accession: CPX-727
Also called: BR140:ING5:KAT6A:MEAF6 complex; BRPF1:ING5:KAT6A:CENP-28 complex; BRPF1:ING5:KAT6A:EAF6 complex; BRPF1:ING5:MOZ:MEAF6 complex; BRPF1:ING5:MYST3:MEAF6 complex; BRPF1:ING5:RUNXBP2:MEAF6 complex; BRPF1:ING5:ZNF220:MEAF6 complex; MOZ HAT complex

Regulates chromatin modification and structure via histone acetylation. The MOZ1 complex is a histone H4-specific acetyltransferase which acetylates free histones H3, H4, H2A and H2B and has been shown to control expression of HOX genes. The complex is a strong co-activator of the RUNX transcription factors, the master regulators of hematopoiesis and is required for the development and maintenance of hematopoietic stem cells.

Properties: The BRPF1 subunit acts as a scaffold protein for this complex. The ING5 subunit has a PHD-type zinc finger that mediates binding to histone H3 methylated at lysine 4 (H3K4me3), which appears to stimulate the activity of this complex. Histone acetylation by KAT6A increases the affinity of the MOZ HAT complex for chromatin through binding of the BRPF1 bromodomain and KAT6A PHD12 to the acetyllysine modifications, thus creating a positive feedback loop, increasing acetylation of chromatin and up-regulating gene expression.

Gene Ontology: regulation of transcription, DNA-templated (GO:0006355); nucleus (GO:0005634); histone acetyltransferase activity (GO:0004402); regulation of developmental process (GO:0050793); MOZ/MORF histone acetyltransferase complex (GO:0070776); regulation of hemopoiesis (GO:1903706)